Regulon: Mll1683 regulon
Organism: Bradyrhizobium sp. BTAi1
Source: RegPrecise 3
Regulator type: Transcription factor
Size: 9 genes in 3 operons
Method: comparative genomics reconstruction; positions are relative to the first gene's start codon
Biological process: Sugar utilization
Regulator family: LacI
Regulator locus tag: BBta_3552
Regulog: Mll1683 - Rhizobiales

Regulated operons:
Operon mll1683
  Site: ACGTGATAGCGCTGTCAATA at -58 (score 5.4)
  mll1683 (BBta_3552): Transcriptional regulator, LacI family
Operon COG0129-COG4221-COG1028
  Site: AAATGGTAGCGCAACCAAAA at -188 (score 5.8)
  COG0129 (BBta_3551): L-arabonate dehydratase
  COG4221 (BBta_3550): 2-keto-3-deoxy-L-fuconate dehydrogenase
  COG1028 (BBta_3549): 2-keto-3-deoxy-L-fuconate dehydrogenase
Operon blr3917-blr3918-blr3919-blr3920-blr3921
  Site: TATTGACAGCGCTATCACGT at -233 (score 5.4)
  blr3917 (BBta_3553): probable sugar ABC transporter, ATP-binding protein
  blr3918 (BBta_3554): ABC transporter substrate-binding protein
  blr3919 (BBta_3555): probable sugar ABC transporter, permease protein
  blr3920 (BBta_3556): putative sugar uptake ABC transporter permease protein
  blr3921 (BBta_3557): NAD-dependent epimerase/dehydratase
